Organism: Staphylococcus aureus (strain MSSA476)

Sub-pathway: 1,4-dihydroxy-2-naphthoate from chorismate
Step 2 of 7: 2-succinyl-5-enolpyruvyl-6-hydroxy-3-cyclohexene-1-carboxylate synthase, gene menD (SAS0979), UniProt Q6GAG9, EC 2.2.1.9
  isochorismate + 2-oxoglutarate + H(+) = 5-enolpyruvoyl-6-hydroxy-2-succinyl-cyclohex-3-ene-1-carboxylate + CO2 [RHEA:25593]
  Cofactors: Mg(2+), Mn(2+), thiamine diphosphate
  Evidence for the pathway: by sequence model
Step 5 of 7: 2-succinylbenzoate--CoA ligase, gene menE (SAS1717), UniProt Q6G8D6, EC 6.2.1.26
  2-succinylbenzoate + ATP + CoA = 2-succinylbenzoyl-CoA + AMP + diphosphate [RHEA:17009]
  Evidence for the pathway: by sequence model
Step 6 of 7: 1,4-dihydroxy-2-naphthoyl-CoA synthase, gene menB (SAS0981), UniProt Q6GAG7, EC 4.1.3.36
  2-succinylbenzoyl-CoA + H(+) = 1,4-dihydroxy-2-naphthoyl-CoA + H2O [RHEA:26562]
  Cofactors: hydrogencarbonate
  Function: Converts o-succinylbenzoyl-CoA (OSB-CoA) to 1,4-dihydroxy-2-naphthoyl-CoA (DHNA-CoA).
  Evidence for the pathway: by sequence model

Pathway: 1,4-dihydroxy-2-naphthoate biosynthesis (quinol/quinone metabolism) in Staphylococcus aureus (strain MSSA476).
